MNXR144658: mannose-inositol phosphorylceramide synthase (ceramide-2, 26C), yeast-specific

Reaction: 100 GDP (MNXM1103285) + mannose-inositol phosphorylceramide, ceramide-2 (26C), yeast-specific (MNXM8861) = 100 GDP-alpha-D-mannose (MNXM1104188) + Inositol phosphorylceramide, ceramide-2 (26C), yeast-specific (MNXM8739)
Not balanced or not checked.
Compounds:
- GDP (MNXM1103285; chebi:58189), C10H12N5O11P2, charge -3, SMILES NC1=NC2=C(N=CN2[C@@H]2O[C@H](COP(=O)([O-])OP(=O)([O-])[O-])[C@@H](O)[C@H]2O)C(=O)N1
- mannose-inositol phosphorylceramide, ceramide-2 (26C), yeast-specific (MNXM8861; seedM:cpd15262)
- GDP-alpha-D-mannose (MNXM1104188; chebi:57527), C16H23N5O16P2, charge -2, SMILES NC1=NC2=C(N=CN2[C@@H]2O[C@H](COP(=O)([O-])OP(=O)([O-])O[C@H]3O[C@H](CO)[C@@H](O)[C@H](O)[C@@H]3O)[C@@H](O)[C@H]2O)C(=O)N1
- Inositol phosphorylceramide, ceramide-2 (26C), yeast-specific (MNXM8739; seedM:cpd15246)

The same reaction in each source database:
- ModelSEED rxn09584 (mannose-inositol phosphorylceramide synthase (ceramide-2, 26C), yeast-specific; MIPCS226_SC): GDP-mannose + 0.01 Inositol phosphorylceramide, ceramide-2 (26C), yeast-specific = GDP + H+ + 0.01 mannose-inositol phosphorylceramide, ceramide-2 (26C), yeast-specific
